Organism: Saccharomyces mikatae (Yeast)

Member: Dihydroorotate dehydrogenase (fumarate), gene URA1, UniProt Q7Z893, EC 1.3.98.1
  (S)-dihydroorotate + fumarate = orotate + succinate [RHEA:30059]
  Cofactors: FMN
  Location: Cytoplasm
  Function: Catalyzes the conversion of dihydroorotate to orotate with fumarate as the electron acceptor.

Pathway: UMP biosynthesis via de novo pathway (pyrimidine metabolism) in Saccharomyces mikatae (Yeast).
